Candidate Homo sapiens genes, from OCR of the figure and alias matching: AFMID, AANAT, BHMT, ASMT

Caption: Brief diagram of amino acid metabolism pathways with related DEGs and DAMs. (A) Pathway of tryptophan metabolism. (B) Pathways of cysteine and lysine metabolism. DAMs are in bold black fonts. No significantly differentially accumulated metabolites are in black fonts, unidentified metabolites are in gray fonts, and the abbreviations of gene names are in italics. The log2Foldchange was colored using Cluster 3.0 (red for upregulated DEGs, green for downregulated DEGs, yellow for upregulated DAMs, and blue for downregulated DAMs), and the vertical columns represent R12, R36, S12, S36, RS12 and RS36, from left to right. R12: R-12h-IN vs. R-12h-CK; R36: R-36h-IN vs. R-36h-CK; S12: S-12h-IN vs. S-12h-CK; S36: S-36h-IN vs. S-36h-CK; RS12: R-12h-CK vs. S-12h-CK; and RS36: R-36h-CK vs. S-36h-CK. IN, inoculated; CK, control check. A color bar is in the upper right corner.
Paper: Metabolomics Analysis of Soybean Hypocotyls in Response to Phytophthora sojae Infection. Longming Zhu, et al. Front Plant Sci. 2018;9:1530. PMC6206292, FIGURE 5
Pathway figure: Brief diagram of amino acid metabolism pathways with related DEGs and DAMs
